Inositol phosphate metabolism

Organism: Toxoplasma gondii ME49
Source: Library of Apicomplexan Metabolic Pathways (LAMP)

Sources of metabolites

Enzymes:
- Phosphatidylinositol 3-kinase; EC Number: 2.7.1.137; Gene id: TGME49_215700; Protein localisation: Nucleus; Localisation data source: Previous publication
- Phosphatidylinositol 3-kinase; EC Number: 2.7.1.137; Gene id: TGME49_276170; Protein localisation: Nucleus; Localisation data source: Previous publication
- 1-phosphatidylinositol-3-phosphate-5-kinase; EC Number: 2.7.1.150; Gene id: TGME49_256960
- Inositol-polyphosphate multikinase; EC Number: 2.7.1.151; Gene id: TGME49_208070
- Inositol-polyphosphate multikinase; EC Number: 2.7.1.151; Gene id: TGME49_281420
- 1-Phosphatidylinositol 4-kinase; EC Number: 2.7.1.67; Gene id: TGME49_228690
- 1-Phosphatidylinositol 4-kinase; EC Number: 2.7.1.67; Gene id: TGME49_296010
- 1-phosphatidylinositol-4-phosphate 5-kinase; EC Number: 2.7.1.68; Gene id: TGME49_230490; Protein localisation: Plasma membrane; Localisation data source: Previous publication
- 1-phosphatidylinositol-4-phosphate 5-kinase; EC Number: 2.7.1.68; Gene id: TGME49_245730; Protein localisation: Nucleus; Localisation data source: Previous publication
- 1-phosphatidylinositol-4-phosphate 5-kinase; EC Number: 2.7.1.68; Gene id: TGME49_256920
- 1-phosphatidylinositol-4-phosphate 5-kinase; EC Number: 2.7.1.68; Gene id: TGME49_292120; Protein localisation: Apicoplast; Localisation data source: Previous publication
- 1-phosphatidylinositol-4-phosphate 5-kinase; EC Number: 2.7.1.68; Gene id: TGME49_310440; Protein localisation: Apical; Cytosol; Inner membrane complex; Nucleus; Apicoplast?; Localisation data source: Apiloc; Previous publication
- 1-phosphatidylinositol-4-phosphate 5-kinase; EC Number: 2.7.1.68; Gene id: TGME49_313290; Protein localisation: Apicoplast; Localisation data source: Previous publication
- CDP diacylglycerol-inositol 3-phosphatidyltransferase; EC Number: 2.7.8.11; Gene id: TGME49_207710
- Inositol 1-phosphatase; EC Number: 3.1.3.25; Gene id: TGME49_222970; Protein localisation: Cytosol; Localisation data source: Previous publication
- Phosphoinositide-5-phosphatase; EC Number: 3.1.3.36; Gene id: TGME49_238400; Protein localisation: Plasma membrane; Localisation data source: Previous publication
- Phosphoinositide-5-phosphatase; EC Number: 3.1.3.36; Gene id: TGME49_256830
- Inositol-polyphosphate 5-phosphatase; EC Number: 3.1.3.56; Gene id: TGME49_288800; Protein localisation: Cytosol; Localisation data source: Previous publication
- Inositol-polyphosphate 5-phosphatase; EC Number: 3.1.3.56; Gene id: TGME49_293190; Protein localisation: Cytosol; Localisation data source: Previous publication
- Inositol-1,4-bisphosphate 1-phosphatase; EC Number: 3.1.3.57; Gene id: Missing in annotation
- Phosphatidylinositol-3,4,5-trisphosphate-3-phosphatase; EC Number: 3.1.3.67; Gene id: TGME49_232620
- Phosphoinositide phospholipase C; EC Number: 3.1.4.11; Gene id: TGME49_248830; Protein localisation: Plasma membrane; Nucleus?; Localisation data source: Apiloc; Previous publication
- SEC14; EC Number: none; Gene id: TGME49_202410
- Phosphoinositide-binding protein; EC Number: none; Gene id: TGME49_228400; Protein localisation: Nucleus; Localisation data source: Previous publication
- SEC14; EC Number: none; Gene id: TGME49_237000; Protein localisation: Cytosol; Localisation data source: Previous publication
- SEC14; EC Number: none; Gene id: TGME49_254390; Protein localisation: Cytosol; Localisation data source: Previous publication
- Phosphatidylinositol transfer protein; EC Number: none; Gene id: TGME49_289570; Protein localisation: Cytosol; Localisation data source: Previous publication
- Phosphoinositide-binding protein; EC Number: none; Gene id: TGME49_309870
- substrate 1-D-myo-inositol-3P, from Host?
- substrate CDP-diacylglycerol, from Phosphatidylethanolamine and phosphatidylserine metabolism
